# NrdR regulon

Organism: Deinococcus geothermalis DSM 11300
Source: RegPrecise 3
Regulator type: Transcription factor
Regulation mode: repressor
Size: 5 genes in 1 operons
Method: comparative genomics reconstruction; positions are relative to the first gene's start codon

Regulated operons:
Operon achX-nrdI-nrdE-nrdF-trx
  Site: ATACAACATTTAGTAT at -357 (score 5.1)
  achX (Dgeo_1772): Acyl-CoA hydrolase (EC 3.1.2.20)
  nrdI (Dgeo_1773): Ribonucleotide reduction protein NrdI
  nrdE (Dgeo_1774): Ribonucleotide reductase of class Ib (aerobic), alpha subunit (EC 1.17.4.1)
  nrdF (Dgeo_1775): Ribonucleotide reductase of class Ib (aerobic), beta subunit (EC 1.17.4.1)
  trx (Dgeo_1776): thioredoxin-related protein

Biological process: Deoxyribonucleotide biosynthesis
Effector: Deoxyribonucleotides
Regulator family: NrdR
Regulator locus tag: Dgeo_2033
Regulog: NrdR - Deinococcus-Thermus
